Reaction: 2 CMP (MNXM1103302) + DS 3 (MNXM13398) = 2 CMP-N-acetylneuraminate (MNXM728327) + G00017 (MNXM9272)
Not balanced or not checked.
Compounds:
- CMP (MNXM1103302; chebi:60377), C9H12N3O8P, charge -2, SMILES NC1=NC(=O)N([C@@H]2O[C@H](COP(=O)([O-])[O-])[C@@H](O)[C@H]2O)C=C1
- DS 3 (MNXM13398; keggG:G00018)
- CMP-N-acetylneuraminate (MNXM728327; keggG:G10616)
- G00017 (MNXM9272; keggG:G00017)

The same reaction in each source database:
- KEGG: 2 CMP-N-acetylneuraminate + G00017 <=> 2 CMP + DS 3

Names: CMP-N-acetylneuraminate:beta-D-galactosyl 1,4-N-acetyl-beta-D-glucosamine alpha 2,6-N-acetylneuraminyltransferase; beta-galactoside alpha-(2,6)-sialyltransferase
EC numbers: 2.4.3.1 (beta-galactoside alpha-(2,6)-sialyltransferase)
Source identifiers: KEGG R05990
MetaNetX MNXR109981
